A glycan

[Properties]
Mass: 162.1 (P-Dol)
Composition: (Man)1 (P-Dol)1

[Pathways]
Mannose type O-glycan biosynthesis (map00515)
Glycosylphosphatidylinositol (GPI)-anchor biosynthesis (map00563)

[Modules]
O-glycan biosynthesis, mannose type (core M3) (M00872)

[Networks]
O-Glycan biosynthesis (nt06013)
N-Glycan biosynthesis (nt06015)

Name of this glycan: Dolichyl phosphate D-mannose
KEGG glycan G10617
Also called: Dolichyl D-mannosyl phosphate; (Man)1 (P-Dol)1

[Comment]
Same as: C03862
